Circadian-disruption-induced gene expression changes in rodent mammary tissues
Circadian-disruption-induced gene expression changes in rodent mammary tissues. David Z. Kochan, et al. Oncoscience. 2016;3(2):58-70. PMC4789572, F7

Each gene is broken down into three portions and represents the three sequenced samples, with red correlating to overexpressed and green correlating to underexpressed genes. Pathways were generated using KEGG graphs and rendered by Pathview.

Automatic matches of the figure's words to Homo sapiens gene names (unchecked): CDK2, ATM, CDR2, ATR, FAS, BID, MYC, BCR, CASP3, FOS, PERP, MDM2, PTEN, TSC2
